MNXR159502: Metabolism (Formation/Degradation) of LysTrpArg

Reaction: L-lysine (MNXM1364268) + L-arginine (MNXM739527) + L-tryptophan (MNXM741553) = 2 H(+) (MNXM1) + Lys-Trp-Arg (MNXM744787) + 2 H2O (WATER)
Mass and charge balanced.

The same reaction in each source database:
- BiGG LYSTRPARGr (Metabolism (Formation/Degradation) of LysTrpArg): L-Arginine + L-Lysine + L-Tryptophan = 2 H2O H2O + Lysyl-Tryptophanyl-Arginine
- VMH LYSTRPARGr: 2 Water + Lysyl-Tryptophanyl-Arginine => L-lysine + L-arginine + L-tryptophan
